Automatic matches of the figure's words to Homo sapiens gene names (unchecked): PIK3CA, MTOR, EGFR, BRAF

Caption: PIK3CA gene mutation activation of PI3K/AKT/mTOR signaling pathway will resist the action of anti-EGFR monoclonal antibody on EGFR signaling pathway, resulting in resistance to EGFR monoclonal antibody in colorectal cancer patients. Also causes resistance to BRAF inhibitors in BRAF V600E colorectal cancer. However, activation of the PI3K/AKT/mTOR signaling pathway may enhance the sensitivity of colorectal cancer to PI3K inhibitors and mTOR inhibitors, thereby inhibiting the tumor. Secondly, PIK3CA gene mutations not only upregulate the expression of PD-L1 by activating the PI3K signaling pathway, but also increase TMB to produce more neoantigens, which will increase the sensitivity of colorectal cancer to immune checkpoint inhibitors. Finally, PIK3CA gene mutation may promote tumor angiogenesis and tumor cell infiltration and metastasis by activating PI3K/AKT signaling pathway, thus reducing the targeting and penetration of vaccine or cell therapy. It is also possible to alter the number and activity of tumor-infiltrating lymphocytes by influencing the tumor microenvironment, thereby affecting the effectiveness and durability of vaccines or cell therapies
Paper: The role of PIK3CA gene mutations in colorectal cancer and the selection of treatment strategies. Haitao Wang, et al. Front Pharmacol. 2024;15(NA). PMC11565213, F2
Pathway figure: PIK3CA gene mutation activation of PI3K/AKT/mTOR signaling pathway will resist the action of anti-EGFR monoclonal antibody on EGFR signaling pathway, resulting in resistance to EGFR monoclonal antibody in colorectal cancer patients
